Organism: Hydrogenobaculum sp. (strain Y04AAS1)

Sub-pathway: biotin from 7,8-diaminononanoate
Step 1 of 2: ATP-dependent dethiobiotin synthetase BioD, gene bioD (HY04AAS1_0517), UniProt B4U7U3, EC 6.3.3.3
  (7R,8S)-7,8-diammoniononanoate + CO2 + ATP = (4R,5S)-dethiobiotin + ADP + phosphate + 3 H(+) [RHEA:15805]
  Cofactors: Mg(2+)
  Location: Cytoplasm
  Evidence for the pathway: by sequence model
Step 2 of 2: Biotin synthase, gene bioB (HY04AAS1_0998), UniProt B4U973, EC 2.8.1.6
  (4R,5S)-dethiobiotin + (sulfur carrier)-SH + 2 reduced [2Fe-2S]-[ferredoxin] + 2 S-adenosyl-L-methionine = (sulfur carrier)-H + biotin + 2 5'-deoxyadenosine + 2 L-methionine + 2 oxidized [2Fe-2S]-[ferredoxin] [RHEA:22060]
  Cofactors: [4Fe-4S] cluster, [2Fe-2S] cluster
  Function: Catalyzes the conversion of dethiobiotin (DTB) to biotin by the insertion of a sulfur atom into dethiobiotin via a radical-based mechanism.
  Evidence for the pathway: by sequence model

Pathway: biotin biosynthesis (cofactor biosynthesis) in Hydrogenobaculum sp. (strain Y04AAS1).
